Current and Future Clinical Applications for Optical Imaging of Cancer: From Intraoperative Surgical Guidance to Cancer Screening
Current and Future Clinical Applications for Optical Imaging of Cancer: From Intraoperative Surgical Guidance to Cancer Screening. Costas G. Hadjipanayis, et al. Semin Oncol. ;38(1):109-118. PMC3061227, F2

The oral administration of 5-ALA (20 mg/kg) leads to a selective accumulation of PPIX in tumor cells as well as epithelial tissues. 5-ALA is a prodrug that is metabolized intracellularly by the heme porphyrin synthesis pathway to form the fluorescent PPIX molecule.

Candidate Homo sapiens genes, from OCR of the figure and alias matching: HBM, HBA2, HBD, HBG1, HBA1, HBZ, HBB, HBE1, HBQ1, HBG2
